Text mining of the figure suggests these Homo sapiens genes: EGFR, SRC, CDC42, SH3BP1, CD2AP, CASP1, VAV2

Caption: Figure 5. Cdc42-mediated signaling pathways regulating intestinal epithelial homeostasis. Cartoon depicting molecular mechanisms employed by cdc42 to control intestinal epithelial barrier integrity. Arrows indicate activation and lines with bars inhibition. Each color represents a separate pathway. Question marks indicate known outcomes by yet undefined mechanisms. For details see text.
Paper: Small GTPases of the Ras superfamily regulate intestinal epithelial homeostasis and barrier function via common and unique mechanisms. Alí Francisco Citalán-Madrid, et al. Tissue Barriers. 2013 Dec 1;1(5):e26938. PMC3942330, F5
Pathway figure: Small GTPases of the Ras superfamily regulate intestinal epithelial homeostasis and barrier function via common and unique mechanisms
